Organism: Homo sapiens
Source: miRTarBase
Content: experimentally tested microRNA to target interactions; genes are those of the organism named

Weak evidence from HITS-CLIP, PMID 19536157 (4):
- COBLL1 (cordon-bleu WH2 repeat protein like 1)
- SORBS3 (sorbin and SH3 domain containing 3)
- TNFRSF8 (TNF receptor superfamily member 8)
- BTBD9 (BTB domain containing 9)

Weak evidence from HITS-CLIP, PMID 23313552 (5):
- SRXN1 (sulfiredoxin 1)
- EPHX2 (epoxide hydrolase 2)
- LMNB1 (lamin B1)
- WDR41 (WD repeat domain 41)
- DENND5B (DENN domain containing 5B)

Weak evidence from HITS-CLIP, PMID 23824327 (9):
CYB5A, P2RY1, TMEM245, HLF, STX7, NEXMIF, TECPR2, CCDC149, CCDC171

Weak evidence from HITS-CLIP, PMID 24906430 (1):
- UBN2 (ubinuclein 2)

Weak evidence from PAR-CLIP, PMID 20371350 (7):
- BICRA (BRD4 interacting chromatin remodeling complex associated protein)
- GAN (gigaxonin)
- RBM12B (RNA binding motif protein 12B)
- THAP5 (THAP domain containing 5)
- TRIM38 (tripartite motif containing 38)
- ZNF675 (zinc finger protein 675)
- ZNF846 (zinc finger protein 846)

Weak evidence from PAR-CLIP, PMID 21572407 (8):
CCNG1 CNIH1 DDIT4 HSP90AA1 KDELR2 KLHL15 SYNCRIP ZNF639

Weak evidence from PAR-CLIP, PMID 22012620 (3):
ZNF699, NAA50, FGF2

Weak evidence from PAR-CLIP, PMID 23446348 (3):
SUB1, TSLIG2, UBE2K

Weak evidence from PAR-CLIP, PMID 23592263 (8):
- MAZ (MYC associated zinc finger protein)
- TMEM50B (transmembrane protein 50B)
- FOXC1 (forkhead box C1)
- FZD6 (frizzled class receptor 6)
- C2orf72 (chromosome 2 open reading frame 72)
- NACC1 (nucleus accumbens associated 1)
- G3BP1 (G3BP stress granule assembly factor 1)
- AGPAT5 (1-acylglycerol-3-phosphate O-acyltransferase 5)

Weak evidence from PAR-CLIP, PMID 24398324 (1):
- ZNF669 (zinc finger protein 669)

Weak evidence from PAR-CLIP, PMID 26701625 (2):
TRMT9B, WDR45B

Weak evidence from PAR-CLIP, PMID 27292025 (1):
ZNF124

microRNA: hsa-miR-600
